Organism: Rattus norvegicus

Receptors in cell-cell communication lists:
Npr1 (Atrial natriuretic peptide receptor 1): listed by ConnectomeDB2025; PMID 12547834, 8700153
Npr2 (Atrial natriuretic peptide receptor 2): listed by ConnectomeDB2025; inferred from the human pair; PMID 1309330
Npr3 (Atrial natriuretic peptide receptor 3): listed by ConnectomeDB2025; inferred from the human pair; PMID 11533490, 2169733

Ligand: Nppa
Protein name: Natriuretic peptides A